EC 4.2.99.18: DNA-(apurinic or apyrimidinic site) lyase (BRENDA) (part 9 of 21)
Reaction: the C-O-P bond 3' to the apurinic or apyrimidinic site in DNA is broken by a beta-elimination reaction, leaving a 3'-terminal unsaturated sugar and a product with a terminal 5'-phosphate

Inhibitors (-) (continued):
- d(pG)2; Homo sapiens [Beloglazova 2004]
- d(pG)4; Homo sapiens [Beloglazova 2004]
- d(pG)6; Homo sapiens [Beloglazova 2004]
- d(pG)8; Homo sapiens [Beloglazova 2004]
- d(pT)10; Homo sapiens [Beloglazova 2004]
- d(pT)11; Homo sapiens [Beloglazova 2004]
- d(pT)12; Homo sapiens [Beloglazova 2004]
- d(pT)14; Homo sapiens [Beloglazova 2004]
- d(pT)15; Homo sapiens [Beloglazova 2004]
- d(pT)2; Homo sapiens [Beloglazova 2004]
- d(pT)3; Homo sapiens [Beloglazova 2004]
- d(pT)4; Homo sapiens [Beloglazova 2004]
- d(pT)6; Homo sapiens [Beloglazova 2004]
- d(pT)8; Homo sapiens [Beloglazova 2004]
- d[(p((3-hydroxytetrahydrofuran-2-yl)methyl phosphate))3pT]; Homo sapiens [Beloglazova 2004]
- d[(p((3-hydroxytetrahydrofuran-2-yl)methyl phosphate))5pT]; Homo sapiens [Beloglazova 2004]
- d[(p((3-hydroxytetrahydrofuran-2-yl)methyl phosphate))7pT]; Homo sapiens [Beloglazova 2004]
- d[(p((3-hydroxytetrahydrofuran-2-yl)methyl phosphate))9pT]; Homo sapiens [Beloglazova 2004]
- dAMP; Homo sapiens [Beloglazova 2004]
- dCMP; Homo sapiens [Beloglazova 2004]
- dGMP; Homo sapiens [Beloglazova 2004]
- dithiothreitol (at 1 mM and higher dithiothreitol concentrations AP site incision is strongly inhibited with less than 10% of the activity remaining, the inhibition by dithiothreitol is reverted by H2O2 in a dose-dependent manner, the inhibition by dithiothreitol is not reverted by divalent cations, including Zn2+, Co2+, Ca2+, and Ni+); African swine fever virus [Redrejo-Rodriguez 2009]
- DNA duplex F30N/GO; Homo sapiens [Kuznetsov 2016]
- DNA duplex FBB/GB; Homo sapiens [Kuznetsov 2016]
- DNA duplex FN/GO; Homo sapiens [Kuznetsov 2016]
- DNA duplex FNB/GB; Homo sapiens [Kuznetsov 2016]
- DNA duplex FS/GO; Homo sapiens [Kuznetsov 2016]
- dTMP; Homo sapiens [Beloglazova 2004]
- E3330 (APE1 redox-specific inhibitor. E3330 suppresses secretion of inflammatory cytokines including tumor necrosis factor-alpha, interleukin IL-6 and IL-12 and inflammatory mediators nitric oxide as well as prostaglandin E2 from lipopolysaccharide-stimulated RAW264.7 cells and leads to down-regulation of the lipopolysaccharide-dependent expression of inducible nitric oxide synthase and cyclooxygenase-2 genes in the RAW264.7 cells. The effects of E3330 are mediated by the inhibition of transcription factors nuclear factor-kappaB and activator protein 1 in lipopolysaccharide-stimulated macrophages); Mus musculus [Jedinak 2011]
- E3330 (binds specifically to Ape1/Ref-1 and blocks its redox activity); Homo sapiens [Curtis 2009]
- E3330 (forms a reversible adduct with DELTA40APE1, an N-terminal truncation of APE1 including residues 40-318. E3330 also increases the extent of disulfide bond formation involving redox critical Cys residues in APE1); Homo sapiens [Su 2011]
- EDTA; Homo sapiens, Bacillus subtilis, Pyrococcus abyssi [Shaper 1982, Sako 1980, Hecker 2007]
- EDTA (90% inhibition at 0.1 mM); Streptococcus mutans [Hahn 1999]
- EDTA (96% inhibition at 20 mM); Bacillus subtilis [Grafstrom 1982a]
- EDTA (complete inhibition at 1 mM); Homo sapiens [Baldwin 2009]
- EDTA (complete inhibition at 2 mM); Mus musculus [Nes 1980b]
- EDTA (complete inhibition at 20 mM); Desulfotomaculum nigrificans [Sako 1984]
- EDTA (complete inhibition at 5 mM); Escherichia coli [Gossard 1978]
- EDTA (incision activity is completely abolished when 10 mM EDTA is added to the reaction); Leishmania major [Vidal 2007]
- EDTA (no inhibition); Phaseolus coccineus, Geobacillus stearothermophilus, Bacillus subtilis [Thibodeau 1977, Bibor 1978, Inoue 1978]
- Ethidium bromide (weak inhibition); Homo sapiens [Kotera 2015]
- ethyl 4-[4-[dihydroxy(oxido)-lambda5-stibanyl]phenyl]butanoate; Homo sapiens [Laev 2017]
- F30N oligonucleotide; Homo sapiens [Kuznetsov 2016]
- FBB oligonucleotide; Homo sapiens [Kuznetsov 2016]
- Fe2+ (activates at 0.01 mM, inhibits at 0.1 mM); Helicobacter pylori [Turgimbayeva 2018]
- Fe2+ (inhibitory effects on APE/Ref-1 activity); Homo sapiens [Yang 2008]
- Fe2+ (inhibits the enzyme to a variable degree in the cell extract); Homo sapiens [Dyrkheeva 2016]
- FN oligonucleotide; Homo sapiens [Kuznetsov 2016]
- FNB oligonucleotide; Homo sapiens [Kuznetsov 2016]
- FS oligonucleotide; Homo sapiens [Kuznetsov 2016]
- FSS oligonucleotide; Homo sapiens [Kuznetsov 2016]
- GB oligonucleotide; Homo sapiens [Kuznetsov 2016]
- granzyme A (granzyme A cleaves APE1 at Lys31 and inactivates it); Mus musculus [Mitra 2007]
- GS oligonucleotide; Homo sapiens [Kuznetsov 2016]
- Harmane (i.e. 1-methyl-9H-pyrido-[3,4-b]indole, inhibits Escherichia coli endonuclease III and its associated dihydroxythymidine-DNA glycosylase activity, 50% inhibition at 0.4 mM, 80% inhibition at 1 mM); Escherichia coli, Tequatrovirus T4 [Warner 1981]
- Harmane (i.e. 1-methyl-9H-pyrido-[3,4-b]indole, only slight inhibition of AP endocunlease I and II); Homo sapiens [Warner 1981]
- HgCl2; Rattus norvegicus [Kim 1993]
- human X-ray repair cross-complementing group 1 protein (XRCC1) (at high XRCC1 concentrations, inhibition of APE1 exonuclease activity is observed); Mus musculus [Dyrkheeva 2008]
- isoflavones (soy isoflavones decrease apurinic/apyrimidinic endonuclease 1/redox factor-1 expression); Homo sapiens, Mus musculus [Raffoul 2007]
- K+ (K+ is inhibitory to the native APE1 at 0.2-10 mM with approximately 5fold inhibition); Homo sapiens, Rattus norvegicus [Kim 2010]
- K+ (initial DNA binding efficiency significantly decreases at a high concentration (5-250 mM) of monovalent K+ ions); Homo sapiens [Miroshnikova 2016]
- Kainic acid (APE/Ref-1 is decreased by kainic acid injury in a time-dependent manner at the level of proteins, not transcripts); Mus musculus [Cho 2010]
- KCl (50 mM: 70% inhibition); Chlamydomonas reinhardtii [Frost 1984]
- KCl (inhibition above 100 mM, 5fold inhibition at 500 mM); Rattus norvegicus [Thibodeau 1980a]
- KCl (maximal AP endonuclease activity at 25-200 mM, nucleotide incision repair activity decreases dramatically above 50 mM); Homo sapiens [Gros 2004]
- KCl (varying concentrations of KCl show an initial decrease followed by a significant increase in KD value for the APE/AP DNA binding); Homo sapiens [Adhikari 2008]
- lucanthone (inhibits repair activity from cellular extracts and enhances cell killing effect of the laboratory alkylating agent methyl methanesulfonate and the clinically relevant agent temozolomide, no inhibition of redox function or exonuclease activity on mismatched nucleotides); Homo sapiens [Luo 2004]
- methoxamine; Trypanosoma cruzi [Sepulveda 2014]
- methoxyamine (MX, an indirect inhibitor. MX increases the cytotoxicity of chemotherapeutic drugs such as temozolomide, carmustine, pemetrexed, and 5-iodo-2'-deoxyuridine in preclinical models); Homo sapiens [Guerreiro 2016]
- methoxyamine (methoxyamine (CH3ONH2) specifically inhibits virtually all AP endonucleases, irrespective of their action modes); Homo sapiens [Laev 2017]
- methoxyamine (treatment completely abrogates APE1 acetylation in a dose- and time-dependent manner. Methoxyamine (MX) covalently binds to AP sites to form methoxyamine-bound AP (MX-AP) sites and competitively inhibits the binding of APE1 to AP sites. These MX-AP sites are resistant to recognition and repair by APE1); Homo sapiens [Roychoudhury 2017]
- Mg2+ (10-20 mM Mg2+ is inhibitory to the RNA-cleaving activity of APE1); Homo sapiens, Rattus norvegicus [Kim 2010]
- Mg2+ (5-10 mM, inhibitory); Triticum aestivum [Joldybayeva 2014]
- Mg2+ (50% inhibition at 5-10 mM); Homo sapiens [Ikeda 1998]
- Mg2+ (57% inhibition at 10 mM); Geobacillus stearothermophilus [Bibor 1978]
- Mg2+ (AP-endonuclease activity of the C99S mutant as well as of the double mutants C138S/C99S and C65S/C99S is strongly inhibits in the presence of 10 mM Mg2+. Increasing Mg2+ concentration to 10 mM inhibited product formation by 5.4-fold. At 20 mM Mg2+, the product formation with wild-type APE1 is inhibited 4.2-fold and with the C99S mutant 14-fold relative to the activity of the wild-type protein in 5 mM Mg2+); Homo sapiens [Mantha 2008]
- Mg2+ (In case of APE 1, the excision being severely inhibited (below 25%) at 10 mM and higher ion concentrations. APE1 mutant D70A is more refractory to Mg2+ inhibition, thus still retaining about 50% of activity at 20 mM Mg2+. In case of a THF-containing oligonucleotide as substrate, inhibition is not evidenced until 80mM is reached.); Homo sapiens [Castillo-Acosta 2009]
- Mg2+ (In case of LMAP mutant A138D, the excision being severely inhibited (below 25%) at 10 mM and higher ion concentrations. Wild-type enzyme is more refractory to Mg2+ inhibition, thus still retaining about 50% of activity at 20 mM Mg2+); Leishmania major [Castillo-Acosta 2009]
- Mg2+ (MgCl2 above 10 mM); Desulfotomaculum nigrificans [Sako 1984]
- Mg2+ (MgCl2 above 20 mM); Bacillus subtilis [Sako 1980]
- Mg2+ (higher concentrations of Mg2+ (10-20 mM) result in a strong decrease in the HpXth-catalyzed AP site cleavage); Helicobacter pylori [Turgimbayeva 2018]
- Mg2+ (selectively inhibits endonuclease III activity when apurinic/apyrimidinic DNA is used as substrate, but has no effect when DNA containing either urea or thymine glycol is used as substrate); Escherichia coli [Kow 1987]
- MgCl2 (tetrahydrofuran*G incision activity is inhibited above 2 mM); Homo sapiens [Gros 2004]
- Mitoxantrone; Homo sapiens [Simeonov 2009]
- Mn2+ (37% inhibition at 10 mM); Geobacillus stearothermophilus [Bibor 1978]
- Mn2+ (50% inhibition at 5-10 mM); Homo sapiens [Ikeda 1998]
- Mn2+ (above 20 mM); Desulfotomaculum nigrificans [Sako 1984]
- Mn2+ (higher concentrations of Mn2+ (10-20 mM) result in a strong decrease in the HpXth-catalyzed AP site cleavage); Helicobacter pylori [Turgimbayeva 2018]
- myricetin (above 80% inhibition at 0.1 mM); Homo sapiens [Simeonov 2009]
- N-(3,5-dichlorophenyl)-4-(2'-fluorobiphenyl-4-yl)-5-methyl-1,3-thiazol-2-amine; Homo sapiens [Laev 2017]
- N-(3-chlorophenyl)-5,6-dihydro-4H-cyclopenta[d][1,2]oxazole-3-carboxamide; Homo sapiens [Laev 2017]
- N-(3-chlorophenyl)-5,6-dihyro-4H-cyclopenta[d]isoxazole-3-carboxamide (i.e. Ape1 repair inhibitor 06, specific inhibitor of AP endonuclease); Homo sapiens [Bapat 2010]
- N-(9,10-dioxo-9,10-dihydroanthracen-1-yl)-2-(1H-1,2,4-triazol-5-ylsulfanyl)acetamide; Homo sapiens [Laev 2017]
- N-[3-(1,3-benzothiazol-2-yl)-4,5,6,7-tetrahydrothieno[2,3-c]pyridin-2-yl]acetamide; Homo sapiens [Laev 2017]
- N-[3-(1,3-benzothiazol-2-yl)-5,6-dihydro-4H-thieno[2,3-c]pyrrol-2-yl]acetamide; Homo sapiens [Laev 2017]
- N-[3-(1,3-benzothiazol-2-yl)-6-(propan-2-yl)-4,5,6,7-tetrahydrothieno[2,3-c]pyridin-2-yl]acetamide; Homo sapiens [Laev 2017]
- N-[3-(4-phenyl-1,3-thiazol-2-yl)-6-(propan-2-yl)-4,5,6,7-tetrahydrothieno[2,3-c]pyridin-2-yl]acetamide; Homo sapiens [Laev 2017]
- N-[4-[dihydroxy(oxido)-lambda5-stibanyl]phenyl]benzamide; Homo sapiens [Laev 2017]
- N-benzyl-2-(3-cyanophenyl)-1,3,7-trioxo-2,3,7,8-tetrahydro-1H-[1,2,4]triazolo[1,2-a]pyridazine-5-carboxamide; Homo sapiens [Laev 2017]
- N-ethylmaleimide; Homo sapiens, Rattus norvegicus [Shaper 1982, Kim 1993]
- N-ethylmaleimide (treatment of fully denatured full-length APE1 and DELTA40APE1, an N-terminal truncation of APE1 including residues 40-318, results in modification of 7 and 2 resiudes, respectively); Homo sapiens [Su 2011]
- NaCl (1 mM: complete inhibition); Bacillus subtilis [Sako 1980]
- NaCl (50 mM: 70% inhibition); Chlamydomonas reinhardtii [Frost 1984]
- NaCl (50% inhibition by 50 mM); Homo sapiens [Shaper 1982]
- NaCl (above 0.15 M); Phaseolus coccineus [Thibodeau 1977]
- NaCl (above 10 mM); Saccharomyces cerevisiae [Foury 1982]
- NaCl (above 10 mM; complete inhibition at 500 mM); Desulfotomaculum nigrificans [Sako 1984]
- NaCl (above 50 mM: slight stimulation, 500 mM: complete inhibition); Bacillus subtilis [Inoue 1978]
- NaCl (catalytic activity is inhibited in buffer more than 100 mM NaCl); Archaeoglobus fulgidus [Chung 2001]
- NaCl (complete inhibition at 1 M, 40% inhibition at 0.5 M); Bacillus subtilis [Grafstrom 1982a]
- NaCl (inhibition above 100 mM, 5fold inhibition at 500 mM); Rattus norvegicus [Thibodeau 1980a]
- NaCl (inhibition above 150 mM); Saccharomyces cerevisiae [Unk 2000]
- NaCl (inhibition above 50 mM); Homo sapiens [Micolas 1998]
- NaH2PO4; Homo sapiens [Beloglazova 2004]
- Ni2+ (activates at 0.01 mM, inhibits at 0.1 mM); Helicobacter pylori [Turgimbayeva 2018]
- NSC-13755 (complete inhibition at 0.1 mM); Homo sapiens [Simeonov 2009]
- nucleotides (dAMP across from the AP site does not cause any distortions in the helix in comparison with the undamaged DNA, while the presence dCMP and dGMP results in changes in the helical structure to a varying degree providing out-of-helix position of the nucleotide and/or AP site); Homo sapiens [Dyrkheeva 2016]
- oligonucleotide containing 2'-fluorinated 5R- or 5S-thymidine glycol (inhibits DNA glycosylase activity, not the AP lyase step, in the Endo III reaction, by stabilizing the glycosidic bond); Escherichia coli [Doi 2006]
- P53 (after camptothecin treatment, p53 is a negative regulator of APE1 expression, APE1 promoter activity is repressed by wild-type p53, but not by mutant p53); Homo sapiens [Zaky 2008]
- Pb2+ (inhibitory effects on APE/Ref-1 activity); Homo sapiens [Yang 2008]
- Pb2+ (inhibits the enzyme to a variable degree in the cell extract); Homo sapiens [Dyrkheeva 2016]
- PNRI-299 (inhibition on AP-1 transcription); Homo sapiens [Yang 2008]
- polyinosinic-polycytidylic acid (transfection of APE1 suppresses the extracellular release of high-mobility group box 1 in response to polyinosinic-polycytidylic acid stimulation); Homo sapiens [Yuk 2008]
- proteinBcl2 (overexpression of Bcl2, a major cellular oncogenic protein, in cells reduces formation of the APE1-XRCC1 complex, Bcl2 not only prolongs cell survival but also suppresses the repair of abasic (AP) sites of DNA lesions. Bcl2 directly interacts with APE1 via its BH domains, and deletion of any of the BH domains from Bcl2 results in loss of the ability of Bcl2 to suppress APE1 endonuclease activity and AP site repair); Homo sapiens [Zhao 2008]
- Reactive blue 2 (above 80% inhibition at 0.1 mM); Homo sapiens [Simeonov 2009]
- reactive oxygen species (reactive oxygen species not only can inhibit APE/Ref-1 activities by direct oxidation of amino acid residues, but also affects the expression level and subcellular localization of APE/Ref-1); Homo sapiens [Yang 2008]
- resveratrol (dock into one of the two drug-treatable pockets located in the redox domain); Homo sapiens [Yang 2008]
- RPA proteins (RPA proteins are able to suppress the APE1 endonuclease activity in ssDNA of a replicative fork but not in a transcription bubble or in dsDNA); Homo sapiens [Tell 2008]
- Sodium citrate; Mus musculus [Nes 1980b]
- tetrahydrofuran-2-ylmethyl 6-(furan-2-yl)-3-methyl-4-oxo-4,5,6,7-tetrahydro-1H-indole-2-carboxylate; Homo sapiens [Laev 2017]
- Triton X-100 (increases activity of nuclear membrane enzyme, activity of nuclear sap and chromatin non-histone enzyme untouched or decreased); Rattus norvegicus [Thibodeau 1980b]
- tyrphostin AG 538 (mild inhibition at 0.1 mM); Homo sapiens [Simeonov 2009]
- UMP; Homo sapiens [Beloglazova 2004]
- Zn2+ (86% inhibition at 10 mM); Geobacillus stearothermophilus [Bibor 1978]
- Zn2+ (activates at 0.01 mM, inhibits at 0.1 mM); Helicobacter pylori [Turgimbayeva 2018]
- Zn2+ (strong inhibitor); Saccharomyces cerevisiae [Foury 1982]

Ki:
- inhibition kinetics; Homo sapiens [Kotera 2015]
- 0.00012 mM for 8-[(2E)-2-[(9-ethyl-9H-carbazol-3-yl)methylidene]hydrazinyl]-6-methyl[1,3]dioxolo[4,5-g]quinoline (pH not specified in the publication, temperature not specified in the publication); Homo sapiens [Srinivasan 2012]
- 0.00018 mM for 1-methyl-4-[(1E)-1-[2-(6-methyl[1,3]dioxolo[4,5-g]quinolin-8-yl)hydrazinylidene]ethyl]-2-phenyl-1,2-dihydro-3H-pyrazol-3-one (pH not specified in the publication, temperature not specified in the publication); Homo sapiens [Srinivasan 2012]
- 0.00019 mM for 8-[(2E)-2-(3-methoxybenzylidene)hydrazinyl]-6-methyl[1,3]dioxolo[4,5-g]quinoline (pH not specified in the publication, temperature not specified in the publication); Homo sapiens [Srinivasan 2012]
- 0.00033 mM for d(pA)10*d(pT)10 (pH 7.6, 37°C); Homo sapiens [Beloglazova 2004]
- 0.00033 mM for d(pA)14*d(pT)14 (pH 7.6, 37°C); Homo sapiens [Beloglazova 2004]
- 0.00033 mM for d(pA)16*d(pT)16 (pH 7.6, 37°C); Homo sapiens [Beloglazova 2004]
- 0.00033 mM for d(pA)20*(pT)20 (pH 7.6, 37°C); Homo sapiens [Beloglazova 2004]
- 0.00036 mM for d(pA)12*d(pT)12 (pH 7.6, 37°C); Homo sapiens [Beloglazova 2004]
- 0.001 mM for d[(p((3-hydroxytetrahydrofuran-2-yl)methyl phosphate))9pT] (pH 7.6, 37°C); Homo sapiens [Beloglazova 2004]
- 0.00166 mM for d(pA)10 (pH 7.6, 37°C); Homo sapiens [Beloglazova 2004]
- 0.00166 mM for d(pA)16 (pH 7.6, 37°C); Homo sapiens [Beloglazova 2004]
- 0.0017 mM for d(pA)12 (pH 7.6, 37°C); Homo sapiens [Beloglazova 2004]
- 0.0017 mM for d(pA)14 (pH 7.6, 37°C); Homo sapiens [Beloglazova 2004]
- 0.0023 mM for d[(p((3-hydroxytetrahydrofuran-2-yl)methyl phosphate))7pT] (pH 7.6, 37°C); Homo sapiens [Beloglazova 2004]
- 0.0025 mM for (pA)10*d(pT)10 (pH 7.6, 37°C); Homo sapiens [Beloglazova 2004]
- 0.0025 mM for (pA)11*d(pT)11 (pH 7.6, 37°C); Homo sapiens [Beloglazova 2004]
- 0.0025 mM for (pA)16*d(pT)16 (pH 7.6, 37°C); Homo sapiens [Beloglazova 2004]
- 0.0025 mM for d(pA)8 (pH 7.6, 37°C); Homo sapiens [Beloglazova 2004]
- 0.0025 mM for d(pT)10 (pH 7.6, 37°C); Homo sapiens [Beloglazova 2004]
- 0.0025 mM for d(pT)11 (pH 7.6, 37°C); Homo sapiens [Beloglazova 2004]
- 0.0025 mM for d(pT)12 (pH 7.6, 37°C); Homo sapiens [Beloglazova 2004]
- 0.0025 mM for d(pT)14 (pH 7.6, 37°C); Homo sapiens [Beloglazova 2004]
- 0.00257 mM for d(pT)15 (pH 7.6, 37°C); Homo sapiens [Beloglazova 2004]
- 0.0033 mM for d(pC)10 (pH 7.6, 37°C); Homo sapiens [Beloglazova 2004]
- 0.0033 mM for d(pC)11 (pH 7.6, 37°C); Homo sapiens [Beloglazova 2004]
- 0.0033 mM for d(pC)13 (pH 7.6, 37°C); Homo sapiens [Beloglazova 2004]
- 0.0047 mM for d(pC)9 (pH 7.6, 37°C); Homo sapiens [Beloglazova 2004]
- 0.0052 mM for d[(p((3-hydroxytetrahydrofuran-2-yl)methyl phosphate))5pT] (pH 7.6, 37°C); Homo sapiens [Beloglazova 2004]
- 0.0054 mM for d(pG)8 (pH 7.6, 37°C); Homo sapiens [Beloglazova 2004]
- 0.0063 mM for (pA)8*d(pT)8 (pH 7.6, 37°C); Homo sapiens [Beloglazova 2004]
- 0.00759 mM for (pA)4*d(pT)4 (pH 7.6, 37°C); Homo sapiens [Beloglazova 2004]
- 0.0083 mM for d(pT)8 (pH 7.6, 37°C); Homo sapiens [Beloglazova 2004]
- 0.0093 mM for d(pA)8*d(pT)8 (pH 7.6, 37°C); Homo sapiens [Beloglazova 2004]
- 0.01 mM for (pU)10*(pA)10 (pH 7.6, 37°C); Homo sapiens [Beloglazova 2004]
- 0.01 mM for (pU)16*(pA)16 (pH 7.6, 37°C); Homo sapiens [Beloglazova 2004]
- 0.01 mM for d(pC)7 (pH 7.6, 37°C); Homo sapiens [Beloglazova 2004]
- 0.0117 mM for d[(p((3-hydroxytetrahydrofuran-2-yl)methyl phosphate))3pT] (pH 7.6, 37°C); Homo sapiens [Beloglazova 2004]
- 0.0118 mM for d(pA)6*d(pT)6 (pH 7.6, 37°C); Homo sapiens [Beloglazova 2004]
- 0.0144 mM for d(pG)6 (pH 7.6, 37°C); Homo sapiens [Beloglazova 2004]
- 0.0166 mM for (pU)6*(pA)6 (pH 7.6, 37°C); Homo sapiens [Beloglazova 2004]
- 0.0167 mM for (pU)9*(pA)9 (pH 7.6, 37°C); Homo sapiens [Beloglazova 2004]
- 0.0172 mM for d(pA)6 (pH 7.6, 37°C); Homo sapiens [Beloglazova 2004]
- 0.0214 mM for (pA)6*d(pT)6 (pH 7.6, 37°C); Homo sapiens [Beloglazova 2004]
- 0.0217 mM for d(pC)5 (pH 7.6, 37°C); Homo sapiens [Beloglazova 2004]
- 0.0246 mM for d(pT)6 (pH 7.6, 37°C); Homo sapiens [Beloglazova 2004]
- 0.025 mM for (p(2,3-dihydroxy-5-oxopentyl phosphate)) (pH 7.6, 37°C); Homo sapiens [Beloglazova 2004]
- 0.0266 mM for d(pA)4*d(pT)4 (pH 7.6, 37°C); Homo sapiens [Beloglazova 2004]
- 0.0267 mM for (pA)10 (pH 7.6, 37°C); Homo sapiens [Beloglazova 2004]
- 0.0269 mM for (pA)9 (pH 7.6, 37°C); Homo sapiens [Beloglazova 2004]
- 0.03 mM for (pA)12 (pH 7.6, 37°C); Homo sapiens [Beloglazova 2004]
- 0.03 mM for (pA)16 (pH 7.6, 37°C); Homo sapiens [Beloglazova 2004]
- 0.033 mM for d(pA)4 (pH 7.6, 37°C); Homo sapiens [Beloglazova 2004]
- 0.0366 mM for d(pA)2*d(pT)2 (pH 7.6, 37°C); Homo sapiens [Beloglazova 2004]
- 0.0367 mM for (pA)8 (pH 7.6, 37°C); Homo sapiens [Beloglazova 2004]
- 0.038 mM for (pC)14 (pH 7.6, 37°C); Homo sapiens [Beloglazova 2004]
- 0.0383 mM for d(pG)4 (pH 7.6, 37°C); Homo sapiens [Beloglazova 2004]
- 0.0447 mM for (pC)10 (pH 7.6, 37°C); Homo sapiens [Beloglazova 2004]
- 0.045 mM for d(pT)4 (pH 7.6, 37°C); Homo sapiens [Beloglazova 2004]
- 0.05 mM for d(pA)2 (pH 7.6, 37°C); Homo sapiens [Beloglazova 2004]
- 0.059 mM for d(p((3-hydroxytetrahydrofuran-2-yl)methyl phosphate)) (pH 7.6, 37°C); Homo sapiens [Beloglazova 2004]
- 0.06 mM for d(pC)3 (pH 7.6, 37°C); Homo sapiens [Beloglazova 2004]
- 0.0667 mM for d(pT)3 (pH 7.6, 37°C); Homo sapiens [Beloglazova 2004]
- 0.0708 mM for (pC)8 (pH 7.6, 37°C); Homo sapiens [Beloglazova 2004]
- 0.1 mM for (pA)6 (pH 7.6, 37°C); Homo sapiens [Beloglazova 2004]
- 0.102 mM for d(pG)2 (pH 7.6, 37°C); Homo sapiens [Beloglazova 2004]
- 0.1166 mM for d(pT)2 (pH 7.6, 37°C); Homo sapiens [Beloglazova 2004]
- 0.12 mM for (pC)6 (pH 7.6, 37°C); Homo sapiens [Beloglazova 2004]
- 0.135 mM for (pU)4*(pA)4 (pH 7.6, 37°C); Homo sapiens [Beloglazova 2004]
- 0.14 mM for d(pC)2 (pH 7.6, 37°C); Homo sapiens [Beloglazova 2004]
- 0.157 mM for (pU)10 (pH 7.6, 37°C); Homo sapiens [Beloglazova 2004]
- 0.158 mM for (pU)16 (pH 7.6, 37°C); Homo sapiens [Beloglazova 2004]
- 0.158 mM for (pU)9 (pH 7.6, 37°C); Homo sapiens [Beloglazova 2004]
- 0.159 mM for (pU)11 (pH 7.6, 37°C); Homo sapiens [Beloglazova 2004]
- 0.1633 mM for dCMP (pH 7.6, 37°C); Homo sapiens [Beloglazova 2004]
- 0.1633 mM for dTMP (pH 7.6, 37°C); Homo sapiens [Beloglazova 2004]
- 0.165 mM for dAMP (pH 7.6, 37°C); Homo sapiens [Beloglazova 2004]
- 0.1666 mM for dGMP (pH 7.6, 37°C); Homo sapiens [Beloglazova 2004]
- 0.178 mM for (pU)8 (pH 7.6, 37°C); Homo sapiens [Beloglazova 2004]
- 0.183 mM for (pA)4 (pH 7.6, 37°C); Homo sapiens [Beloglazova 2004]
- 0.199 mM for (pA)3 (pH 7.6, 37°C); Homo sapiens [Beloglazova 2004]
- 0.214 mM for (pC)4 (pH 7.6, 37°C); Homo sapiens [Beloglazova 2004]
- 0.263 mM for (pA)2 (pH 7.6, 37°C); Homo sapiens [Beloglazova 2004]
- 0.316 mM for (pC)2 (pH 7.6, 37°C); Homo sapiens [Beloglazova 2004]
- 0.339 mM for (pU)6 (pH 7.6, 37°C); Homo sapiens [Beloglazova 2004]
- 0.36 mM for NaH2PO4 (pH 7.6, 37°C); Homo sapiens [Beloglazova 2004]
- 0.373 mM for AMP (pH 7.6, 37°C); Homo sapiens [Beloglazova 2004]
- 0.447 mM for CMP (pH 7.6, 37°C); Homo sapiens [Beloglazova 2004]
- 0.7 mM for (pU)4 (pH 7.6, 37°C); Homo sapiens [Beloglazova 2004]
- 1.873 mM for UMP (pH 7.6, 37°C); Homo sapiens [Beloglazova 2004]
- 50 mM for NaCl; Homo sapiens [Shaper 1982]

References:
[Grafstrom 1982a] Grafstrom, R.H.; Park, L.; Grossman, L. Enzymatic repair of pyrimidine dimer-containing DNA. A 5' dimer DNA glycosylase: 3'-apyrimidinic endonuclease mechanism from Micrococcus luteus (1982), J. Biol. Chem., 257, 13465-13474.
[Thibodeau 1980a] Thibodeau, L.; Bricteux, S.; Verly, W.G. Purification and properties of the major apurinic/apyrimidinic endodeoxyribonuclease of rat-liver chromatin (1980), Eur. J. Biochem., 110, 379-385.
[Thibodeau 1980b] Thibodeau, L.; Verly, W.G. Cellular localization of the apurinic/apyrimidinic endodeoxyribonucleases in rat liver (1980), Eur. J. Biochem., 107, 555-563.
[Foury 1982] Foury, F. Endonucleases in yeast mitochondria: apurinic and manganese-stimulated deoxyribonuclease activities in the inner mitochondrial membrane of Saccharomyces cerevisiae. (1982), Eur. J. Biochem., 124, 253-259.
[Thibodeau 1977] Thibodeau, L.; Verly, W.G. Purification and properties of a plant endonuclease specific for apurinic sites (1977), J. Biol. Chem., 252, 3304-3309.
[Sako 1984] Sako, Y.; Uchida, A.; Kadota, H. Isolation and characterization of an apurinic endodeoxyribonuclease from the anaerobic thermophile Desulfotomaculum nigrificans (1984), J. Gen. Microbiol., 130, 1525-1534.
[Gossard 1978] Gossard, F.; Verly, W.G. Properties of the main endonucleases specific for apurinic sites of Escherichia coli (endonuclease VI) (1978), Eur. J. Biochem., 82, 321-332.
[Bibor 1978] Bibor, V.; Verly, W.G. Purification and properties of endonuclease specific for apurinic sites of Bacillus stearothermophilus (1978), J. Biol. Chem., 253, 850-855.
[Inoue 1978] Inoue, T.; Kada, T. Purification and properties of a Bacillus subtilis endonuclease specific for apurinic sites in DNA (1978), J. Biol. Chem., 253, 8559-8563.
[Shaper 1982] Shaper, N.L.; Grafstrom, R.H.; Grossman, L. Human placental apurinic/apyrimidinic endonuclease. Its isolation and characterization (1982), J. Biol. Chem., 257, 13455-13458.
[Sako 1980] Sako, Y.; Uchida, A.; Kadota, H. Isolation Isolation and characterization of a magnesium-deoendebt apurinic sites specific endodeoxyribonuclease from BAcillus subtilis (1980), Agric. Biol. Chem., 44, 567-574.
[Frost 1984] Frost, B.F.; Small, G.D. Partial purification and characterization of the major endonuclease from Chlamydomonas reinhardtii (1984), Biochim. Biophys. Acta, 782, 170-176.
[Nes 1980b] Nes, I.F. Purification and characterization of an endonuclease specific for sites in DNA from a permanently established mouse palsmocytoma cell line (1980), Nucleic Acids Res., 8, 1575-1589.
[Kow 1987] Kow, Y.W.; Wallace, S.S. Mechanismm of action of Escherichia coli endonuclease III (1987), Biochemistry, 26, 8200-8206.
[Warner 1981] Warner, H.R.; Persson, M.L.; Bensen, R.J.; Mosbaugh, D.W.; Linn, S. Selective inhibition by harmane of apurinic/apyrimidinic endonuclease activity of phage T4-induced UV endonuclease (1981), Nucleic Acids Res., 9, 6083-6092.
[Kim 1993] Kim, Y.S.; Oh, S.H. Purification and some properties of apurinic/apyrimidinic DNA endonucleases in rat liver (1993), Int. J. Biochem., 25, 1925-1933.
[Hahn 1999] Hahn, K.; Faustoferri, R.C.; Quivey, R.G., Jr. Induction of an AP endonuclease activity in Streptococcus mutans during growth at low pH (1999), Mol. Microbiol., 31, 1489-1498.
[Ikeda 1998] Ikeda, S.; Biswas, T.; Roy, R.; Izumi, T.; Boldogh, I.; Kurosky, A.; Sarker, A.H.; Seki, S.; Mitra, S. Purification and characterization of human NTH1, a homolog of Escherichia coli endonuclease III. Direct identification of Lys-212 as the active nucleophilic residue (1998), J. Biol. Chem., 273, 21585-21593.
[Micolas 1998] Micolas, E.; Beggs, J.M.; Haltiwanger, B.M.; Taraschi, T.F. A new class of DNA glycosylase/apurinic/apyrimidinic lyases that act on specific adenines in single-stranded DNA (1998), J. Biol. Chem., 273, 17216-17220.
[Unk 2000] Unk, I.; Haracska, L.; Johnson, R.E.; Prakash, S.; Prakash, L. Apurinic endonuclease activity of yeast Apn2 protein (2000), J. Biol. Chem., 275, 22427-22434.
[Luo 2004] Luo, M.; Kelley, M.R. Inhibition of the human apurinic/apyrimidinic endonuclease (APE1) repair activity and sensitization of breast cancer cells to DNA alkylating agents with lucanthone (2004), Anticancer Res., 24, 2127-2134.
[Beloglazova 2004] Beloglazova, N.G.; Kirpota, O.O.; Starostin, K.V.; Ishchenko, A.A.; Yamkovoy, V.I.; Zharkov, D.O.; Douglas, K.T.; Nevinsky, G.A. Thermodynamic, kinetic and structural basis for recognition and repair of abasic sites in DNA by apurinic/apyrimidinic endonuclease from human placenta (2004), Nucleic Acids Res., 32, 5134-5146.
[Gros 2004] Gros, L.; Ishchenko, A.A.; Ide, H.; Elder, R.H.; Saparbaev, M.K. The major human AP endonuclease (Ape1) is involved in the nucleotide incision repair pathway (2004), Nucleic Acids Res., 32, 73-81.
[Doi 2006] Doi, Y.; Katafuchi, A.; Fujiwara, Y.; Hitomi, K.; Tainer, J.A.; Ide, H.; Iwai, S. Synthesis and characterization of oligonucleotides containing 2'-fluorinated thymidine glycol as inhibitors of the endonuclease III reaction (2006), Nucleic Acids Res., 34, 1540-1551.
[Raffoul 2007] Raffoul, J.J.; Banerjee, S.; Singh-Gupta, V.; Knoll, Z.E.; Fite, A.; Zhang, H.; Abrams, J.; Sarkar, F.H.; Hillman, G.G. Down-regulation of apurinic/apyrimidinic endonuclease 1/redox factor-1 expression by soy isoflavones enhances prostate cancer radiotherapy in vitro and in vivo (2007), Cancer Res., 67, 2141-2149.
[Mitra 2007] Mitra, S.; Izumi, T.; Boldogh, I.; Bhakat, K.K.; Chattopadhyay, R.; Szczesny, B. Intracellular trafficking and regulation of mammalian AP-endonuclease 1 (APE1), an essential DNA repair protein (2007), DNA Repair, 6, 461-469.
[Adhikari 2008] Adhikari, S.; Uren, A.; Roy, R. Dipole-dipole interaction stabilizes the transition state of apurinic/apyrimidinic endonuclease-abasic site interaction (2008), J. Biol. Chem., 283, 1334-1339.
[Vidal 2007] Vidal, A.E.; Harkiolaki, M.; Gallego, C.; Castillo-Acosta, V.M.; Ruiz-Perez, L.M.; Wilson, K.; Gonzalez-Pacanowska, D. Crystal structure and DNA repair activities of the AP endonuclease from Leishmania major (2007), J. Mol. Biol., 373, 827-838.
[Hecker 2007] Hecker, A.; Leulliot, N.; Gadelle, D.; Graille, M.; Justome, A.; Dorlet, P.; Brochier, C.; Quevillon-Cheruel, S.; Le Cam, E.; van Tilbeurgh, H.; Forterre, P. An archaeal orthologue of the universal protein Kae1 is an iron metalloprotein which exhibits atypical DNA-binding properties and apurinic-endonuclease activity in vitro (2007), Nucleic Acids Res., 35, 6042-6051.
[Zaky 2008] Zaky, A.; Busso, C.; Izumi, T.; Chattopadhyay, R.; Bassiouny, A.; Mitra, S.; Bhakat, K.K. Regulation of the human AP-endonuclease (APE1/Ref-1) expression by the tumor suppressor p53 in response to DNA damage (2008), Nucleic Acids Res., 36, 1555-1566.
[Yuk 2008] Yuk, J.M.; Yang, C.S.; Shin, D.M.; Kim, K.K.; Lee, S.K.; Song, Y.J.; Lee, H.M.; Cho, C.H.; Jeon, B.H.; Jo, E.K. A Dual Regulatory Role of Apurinic/apyrimidinic Endonuclease 1/Redox Factor-1 in HMGB1-induced Inflammatory Responses (2008), Antioxid. Redox Signal., 11, 575-587.
[Tell 2008] Tell, G.; Quadrifoglio, F.; Tiribelli, C.; Kelley, M.R. The Many Functions of APE1/Ref-1: Not Only a DNA Repair Enzyme (2008), Antioxid. Redox Signal., 11, 601-619.
[Yang 2008] Yang, S.; Meyskens, F.L. Apurinic/apyrimidinic endonuclease /redox effector factor-1 (APE/Ref-1) a unique target for the prevention and treatment of human melanoma (2008), Antioxid. Redox Signal., 11, 639-650.
[Dyrkheeva 2008] Dyrkheeva, N.S.; Khodyreva, S.N.; Lavrik, O.I. Interaction of APE1 and other repair proteins with DNA duplexes imitating intermediates of DNA repair and replication (2008), Biochemistry (Moscow), 73, 261-272.
[Zhao 2008] Zhao, J.; Gao, F.; Zhang, Y.; Wei, K.; Liu, Y.; Deng, X. Bcl2 inhibits abasic site repair by down-regulating APE1 endonuclease activity (2008), J. Biol. Chem., 283, 9925-9932.
[Mantha 2008] Mantha, A.K.; Oezguen, N.; Bhakat, K.K.; Izumi, T.; Braun, W.; Mitra, S. Unusual role of a cysteine residue in substrate binding and activity of human AP-endonuclease 1 (2008), J. Mol. Biol., 379, 28-37.
[Castillo-Acosta 2009] Castillo-Acosta, V.M.; Ruiz-Perez, L.M.; Yang, W.; Gonzalez-Pacanowska, D.; Vidal, A.E. Identification of a residue critical for the excision of 3-blocking ends in apurinic/apyrimidinic endonucleases of the Xth family (2009), Nucleic Acids Res., 37, 1829-1842.
[Kim 2010] Kim, S.E.; Gorrell, A.; Rader, S.D.; Lee, C.H. Endoribonuclease activity of human apurinic/apyrimidinic endonuclease 1 revealed by a real-time fluorometric assay (2010), Anal. Biochem., 398, 69-75.
[Baldwin 2009] Baldwin, M.R.; OBrien, P.J. Human AP endonuclease 1 stimulates multiple-turnover base excision by alkyladenine DNA glycosylase (2009), Biochemistry, 48, 6022-6033.
[Bapat 2010] Bapat, A.; Glass, L.S.; Luo, M.; Fishel, M.L.; Long, E.C.; Georgiadis, M.M.; Kelley, M.R. Novel small molecule inhibitor of Ape1 endonuclease blocks proliferation and reduces viability of glioblastoma cells (2010), J. Pharmacol. Exp. Ther., 334, 988-998.
[Curtis 2009] Curtis, C.D.; Thorngren, D.L.; Ziegler, Y.S.; Sarkeshik, A.; Yates, J.R.; Nardulli, A.M. Apurinic/apyrimidinic endonuclease 1 alters estrogen receptor activity and estrogen-responsive gene expression (2009), Mol. Endocrinol., 23, 1346-1359.
[Simeonov 2009] Simeonov, A.; Kulkarni, A.; Dorjsuren, D.; Jadhav, A.; Shen, M.; McNeill, D.R.; Austin, C.P.; Wilson, D.M. Identification and characterization of inhibitors of human apurinic/apyrimidinic endonuclease APE1 (2009), PLoS ONE, 4, e5740.
[Redrejo-Rodriguez 2009] Redrejo-Rodriguez, M.; Ishchenko, A.A.; Saparbaev, M.K.; Salas, M.L.; Salas, J. African swine fever virus AP endonuclease is a redox-sensitive enzyme that repairs alkylating and oxidative damage to DNA (2009), Virology, 390, 102-109.
[Jedinak 2011] Jedinak, A.; Dudhgaonkar, S.; Kelley, M.R.; Sliva, D. Apurinic/Apyrimidinic endonuclease 1 regulates inflammatory response in macrophages (2011), Anticancer Res., 31, 379-385.
[Su 2011] Su, D.; Delaplane, S.; Luo, M.; Rempel, D.; Vu, B.; Kelley, M.; Gross, M.; Georgiadis, M. Interactions of apurinic/apyrimidinic endonuclease with a redox inhibitor: Evidence for an alternate conformation of the enzyme (2011), Biochemistry, 50, 82-92.
[Cho 2010] Cho, K.J.; Kim, H.J.; Park, S.C.; Kim, H.W.; Kim, G.W. Decisive role of apurinic/apyrimidinic endonuclease/Ref-1 in initiation of cell death (2010), Mol. Cell. Neurosci., 45, 267-276.
[Chung 2001] Chung, J.H.; Suh, M.J.; Park, Y.I.; Tainer, J.A.; Han, Y.S. Repair activities of 8-oxoguanine DNA glycosylase from Archaeoglobus fulgidus, a hyperthermophilic archaeon (2001), Mutat. Res., 486, 99-111.
[Srinivasan 2012] Srinivasan, A.; Wang, L.; Cline, C.J.; Xie, Z.; Sobol, R.W.; Xie, X.Q.; Gold, B. Identification and characterization of human apurinic/apyrimidinic endonuclease-1 inhibitors (2012), Biochemistry, 51, 6246-6259.
[Sepulveda 2014] Sepulveda, S.; Valenzuela, L.; Ponce, I.; Sierra, S.; Bahamondes, P.; Ramirez, S.; Rojas, V.; Kemmerling, U.; Galanti, N.; Cabrera, G. Expression, functionality, and localization of apurinic/apyrimidinic endonucleases in replicative and non-replicative forms of Trypanosoma cruzi (2014), J. Cell. Biochem., 115, 397-409.
[Joldybayeva 2014] Joldybayeva, B.; Prorok, P.; Grin, I.R.; Zharkov, D.O.; Ishenko, A.A.; Tudek, B.; Bissenbaev, A.K.; Saparbaev, M. Cloning and characterization of a wheat homologue of apurinic/apyrimidinic endonuclease Ape1L (2014), PLoS ONE, 9, e92963.
[Dyrkheeva 2016] Dyrkheeva, N.S.; Lebedeva, N.A.; Lavrik, O.I. AP endonuclease 1 as a key enzyme in repair of apurinic/apyrimidinic sites (2016), Biochemistry (Moscow), 81, 951-967 .
[Laev 2017] Laev, S.S.; Salakhutdinov, N.F.; Lavrik, O.I. Inhibitors of nuclease and redox activity of apurinic/apyrimidinic endonuclease 1/redox effector factor 1 (APE1/Ref-1) (2017), Bioorg. Med. Chem., 25, 2531-2544 .
[Guerreiro 2016] Guerreiro, P.S.; Estacio, S.G.; Antunes, F.; Fernandes, A.S.; Pinheiro, P.F.; Costa, J.G.; Castro, M.; Miranda, J.P.; Guedes, R.C.; Oliveira, N.G. Structure-based virtual screening toward the discovery of novel inhibitors of the DNA repair activity of the human apurinic/apyrimidinic endonuclease 1 (2016), Chem. Biol. Drug Des., 88, 915-925 .
[Kotera 2015] Kotera, N.; Poyer, F.; Granzhan, A.; Teulade-Fichou, M.P. Efficient inhibition of human AP endonuclease 1 (APE1) via substrate masking by abasic site-binding macrocyclic ligands (2015), Chem. Commun. (Camb.), 51, 15948-15951 .
[Miroshnikova 2016] Miroshnikova, A.D.; Kuznetsova, A.A.; Vorobjev, Y.N.; Kuznetsov, N.A.; Fedorova, O.S. Effects of mono- and divalent metal ions on DNA binding and catalysis of human apurinic/apyrimidinic endonuclease 1 (2016), Mol. Biosyst., 12, 1527-1539 .
[Kuznetsov 2016] Kuznetsov, N.A.; Kupryushkin, M.S.; Abramova, T.V.; Kuznetsova, A.A.; Miroshnikova, A.D.; Stetsenko, D.A.; Pyshnyi, D.V.; Fedorova, O.S. New oligonucleotide derivatives as unreactive substrate analogues and potential inhibitors of human apurinic/apyrimidinic endonuclease APE1 (2016), Mol. Biosyst., 12, 67-75 .
[Roychoudhury 2017] Roychoudhury, S.; Nath, S.; Song, H.; Hegde, M.L.; Bellot, L.J.; Mantha, A.K.; Sengupta, S.; Ray, S.; Natarajan, A.; Bhakat, K.K. Human apurinic/apyrimidinic endonuclease (APE1) is acetylated at DNA damage sites in chromatin, and acetylation modulates its DNA repair activity (2017), Mol. Cell. Biol., 37, e00401-16 .
[Turgimbayeva 2018] Turgimbayeva, A.; Abeldenov, S.; Zharkov, D.O.; Ishchenko, A.A.; Ramankulov, Y.; Saparbaev, M.; Khassenov, B. Characterization of biochemical properties of an apurinic/apyrimidinic endonuclease from Helicobacter pylori (2018), PLoS ONE, 13, e0202232 .